Pathway: L-lysine biosynthesis via DAP pathway
Organism: Cupriavidus necator (strain ATCC 17699 / DSM 428 / KCTC 22496 / NCIMB 10442 / H16 / Stanier 337) (Ralstonia eutropha)

Class: Amino-acid biosynthesis

Sub-pathway: (S)-tetrahydrodipicolinate from L-aspartate
Step 4 of 4: 4-hydroxy-tetrahydrodipicolinate reductase, gene dapB (H16_A3141), UniProt Q0K705, EC 1.17.1.8
  (S)-2,3,4,5-tetrahydrodipicolinate + NAD(+) + H2O = (2S,4S)-4-hydroxy-2,3,4,5-tetrahydrodipicolinate + NADH + H(+) [RHEA:35323]
  (S)-2,3,4,5-tetrahydrodipicolinate + NADP(+) + H2O = (2S,4S)-4-hydroxy-2,3,4,5-tetrahydrodipicolinate + NADPH + H(+) [RHEA:35331]
  Location: Cytoplasm
  Evidence for the pathway: by sequence model

Sub-pathway: LL-2,6-diaminopimelate from (S)-tetrahydrodipicolinate (succinylase route)
Step 1 of 3: 2,3,4,5-tetrahydropyridine-2,6-dicarboxylate N-succinyltransferase, gene dapD (H16_A2066), UniProt Q0KA05, EC 2.3.1.117
  (S)-2,3,4,5-tetrahydrodipicolinate + succinyl-CoA + H2O = (S)-2-succinylamino-6-oxoheptanedioate + CoA [RHEA:17325]
  Location: Cytoplasm
  Evidence for the pathway: by sequence model
Step 3 of 3: Succinyl-diaminopimelate desuccinylase, gene dapE (H16_A2069), UniProt Q0KA02, EC 3.5.1.18
  N-succinyl-(2S,6S)-2,6-diaminopimelate + H2O = (2S,6S)-2,6-diaminopimelate + succinate [RHEA:22608]
  Cofactors: Zn(2+), Co(2+)
  Evidence for the pathway: by sequence model

Sub-pathway: DL-2,6-diaminopimelate from LL-2,6-diaminopimelate
Step 1 of 1: Diaminopimelate epimerase, gene dapF (H16_A0227), UniProt Q0KF42, EC 5.1.1.7
  (2S,6S)-2,6-diaminopimelate = meso-2,6-diaminopimelate [RHEA:15393]
  Location: Cytoplasm
  Function: Catalyzes the stereoinversion of LL-2,6-diaminopimelate (L,L-DAP) to meso-diaminopimelate (meso-DAP), a precursor of L-lysine and an essential component of the bacterial peptidoglycan.
  Evidence for the pathway: by sequence model
